# 5'-triphospho-[mRNA] phosphohydrolase
KEGG reaction R10814

Equation:
5'-Triphospho-[mRNA] + H2O <=> (5')ppPur-mRNA + Orthophosphate

Compounds:
* H2O (C00001, H2O)
* Orthophosphate (C00009, H3PO4)
* (5')ppPur-mRNA (C02100, C10H19O16P3R(R1)(C5H8O6PR)n)
* 5'-Triphospho-[mRNA] (C20864, C10H20O19P4R(R1)(C5H8O6PR)n)

Substrate-product pairs:
* (5')ppPur-mRNA / 5'-Triphospho-[mRNA] (RC00002)

Enzymes:
* (EC 3.6.1.-)

Orthologs:
* polynucleotide 5'-triphosphatase (CET1, K01098): budding yeast CTL1, CET1
* mRNA-capping enzyme (RNGTT, K13917): human RNGTT; Arabidopsis AT3G09100, AT5G01290, AT5G28210

Comment:
* mRNA 5'-triphosphatase
